EC 1.8.7.1, sulfite reductase (ferredoxin) (SABIO-RK enzyme)
Other names: hydrogen-sulfide:ferredoxin oxidoreductase; ferredoxin-sulfite reductase
Class: Oxidoreductases > Acting on a sulfur group of donors > With an iron-sulfur protein as acceptor

Reactions measured:
- 3 H2O + 6 Oxidized ferredoxin + Hydrogen sulfide <-> 6 Reduced ferredoxin + Sulfite
- H2O + Oxidized ferredoxin + Selenide <-> H+ + Reduced ferredoxin + Selenite